Pathway figure: Signaling pathway of endosomal TLRs
Paper: Microbial Sensing by Toll-Like Receptors and Intracellular Nucleic Acid Sensors. Surya Pandey, et al. Cold Spring Harb Perspect Biol. 2015 Jan;7(1):a016246. PMC4292165, F2
Automatic matches of the figure's words to Homo sapiens gene names (unchecked): TLR3, TLR7, TLR8, TLR9, MYD88, IRAK4, TRAF3, TBK1, TRAF6, IRAK1, IL6, TNF, IRF7

Caption: Signaling pathway of endosomal TLRs. Endosomal residents of TLR family are TLR3, TLR7, TLR8, TLR9, TLR11, TLR12, and TLR13. dsRNA recognition by TLR3 recruits TRIF to initiate signaling cascade that further activates TBK1 to induce IRF3-mediated type I IFN production. Concurrently, TRIF can also interact with TRAF6 to activate NF-κB for transcription of proinflammatory cytokines. TLR7 and TLR8 recognize viral ssRNA, whereas TLR9 recognizes CpG DNA from both bacteria and viruses. Ligand stimulation facilitates UNC93B1-dependent trafficking of TLR7 and TLR9 from ER to endosomes, where TLR9 undergoes proteolytic cleavage. Following this TLR7 and TLR9 recruit MyD88 to activate NF-κB and IRF7 to induce transcription of proinflammatory cytokines and type I IFN genes, respectively. TLR11, TLR12, and TLR13 recognize flagellin, profilin, and bacterial 23sRNA, respectively, and induce NF-κB signaling through MyD88 and TIRAP. Endosomal TLR signaling can be modulated by MARCH5 and viperin.
